# SENP1
Organism: Homo sapiens

Complexes listed under this subunit:
SENP1 x2 [PDB; PDB:2ckg, PDB:2xre, PDB:2iyc, PDB:2xph]